# UNC5
Organism: Homo sapiens
Source: CellChatDB complex, pathway

Members (7):
1. FLRT1, FLRT2, FLRT3, UNC5A, UNC5B, UNC5C, UNC5D